A group of multisubunit enzymes that behave as either restriction endonucleases or methyltransferases depending upon the methylation status of the recognition sequence

These are the curators' notes on the SEED subsystem Type I Restriction-Modification.